benzoyl-CoA degradation III (anaerobic) (MetaCyc pathway; reactions matched in BKMS-react)

- benzoyl-CoA reductase (EC 1.3.7.8): cyclohexa-1,5-diene-1-carbonyl-CoA + oxidized ferredoxin + 2 ADP + 2 phosphate = benzoyl-CoA + reduced ferredoxin + 2 ATP + 2 H2O
   note: BadD,BadE,BadF,BadG   multi-step reaction; natural substrates, multi-step reaction, generic, protein
   ids: KEGG R02451; MetaCyc 1.3.99.15-RXN; BRENDA BR1225
-  (EC 4.2.1); cyclohexa-1,5-dienecarbonyl-CoA hydratase (EC 4.2.1.100): cyclohex-1-ene-1-carbonyl-CoA + H2O = 2-hydroxycyclohexane-1-carbonyl-CoA
   note: BadK; natural substrates
   ids: KEGG R05600; MetaCyc R266-RXN; BRENDA BS186637
- cyclohex-1-ene-1-carbonyl-CoA dehydrogenase (EC 1.3.8.10): cyclohex-1-ene-1-carbonyl-CoA + oxidized electron-transfer flavoprotein + H+ = cyclohex-1,5-diene-1-carbonyl-CoA + reduced electron-transfer flavoprotein
   note: natural substrates, generic, protein
   ids: MetaCyc R265-RXN
- no enzyme assigned;  (EC 1.1.1): 2-Hydroxycyclohexane-1-carboxyl-CoA + NAD+ <=> 2-Ketocyclohexane-1-carboxyl-CoA + NADH + H+
   note: BadH; natural substrates
   ids: KEGG R05582; MetaCyc R267-RXN
-  (EC 3.1.2);  (EC 3.7.1): 2-Ketocyclohexane-1-carboxyl-CoA + H2O <=> Pimeloyl-CoA
   note: BadI; natural substrates
   ids: KEGG R05592; MetaCyc R268-RXN
- pimeloyl-CoA dehydrogenase (EC 1.3.1.62): pimeloyl-CoA + NAD+ = 6-carboxyhex-2-enoyl-CoA + NADH + H+
   note: natural substrates
   ids: KEGG R05311; MetaCyc 1.3.1.62-RXN; BRENDA BR29441
- no enzyme assigned;  (EC 4.2.1): 6-Carboxyhex-2-enoyl-CoA + H2O <=> 3-Hydroxypimeloyl-CoA
   note: natural substrates
   ids: KEGG R05601; MetaCyc RXN-8031
- 3-hydroxypimeloyl-CoA dehydrogenase (EC 1.1.1.259); 3-hydroxyacyl-CoA dehydrogenase (EC 1.1.1.35) [Homo sapiens EHHADH, HSD17B10, HADH; Mus musculus Ehhadh, Hsd17b10, Hadh; Escherichia coli K-12 fadB, fadJ; Arabidopsis thaliana AIM1, MFP2; Bacillus subtilis subsp. subtilis str. 168 fadN]: 3-hydroxypimeloyl-CoA + NAD+ = 3-oxopimeloyl-CoA + NADH + H+
   note: natural substrates
   ids: KEGG R05305; MetaCyc 1.1.1.259-RXN; BRENDA BR22610
-  (EC 2.3.1); acetyl-CoA C-acyltransferase (EC 2.3.1.16) [Homo sapiens HADHB, SCP2, ACAA1, ACAA2; Mus musculus Hadhb, Scp2, Acaa1a, Acaa1b, Acaa2; Saccharomyces cerevisiae S288C POT1; Escherichia coli K-12 fadA, fadI; Arabidopsis thaliana KAT1, PED1, KAT5; Bacillus subtilis subsp. subtilis str. 168 fadA]: 3-Oxopimeloyl-CoA + CoA <=> Glutaryl-CoA + Acetyl-CoA
   note: natural substrates
   ids: KEGG R05586; MetaCyc RXN-8032
Gene names in square brackets are Swiss-Prot proteins with that EC number.